Caption: Retinal vascular hemorrhage activates a series of molecules such as CA-1, heparin, etc. These molecules then activate the KKS pathway. The KKS pathway then produces a large amount of bradykinin, which combines with bradykinin receptor 1 and bradykinin receptor 2 on the retina to play a pathogenic role. Among them, B1R mainly induces inflammatory response, while B2R mainly causes dilation of retinal blood vessels.
Paper: Molecules related to diabetic retinopathy in the vitreous and involved pathways. Hua-Qin Xia, et al. Int J Ophthalmol. 2022;15(7):1180-1189. PMC9318090, F3
Pathway figure: Scheme of KKS pathway and functions
